OptFlux repository model iRsp1095: Biomass production
Organism: an organism that the file does not name
2 reactions.

1. Biomass (Photo) (RXN1306)
   0.0236595 dTTP + 5.9e-05 2-Octaprenylphenol + 0.0274 [GlcNAc-(1->4)-Mur2Ac(oyl-L-Ala-g-D-Glu-A2pm-D-Ala-D-Ala)]n- + 0.138406 L-Histidyl-tRNA(His) + 0.318272 L-Threonyl-tRNA(Thr) + 0.049752 5-Methyltetrahydrofolate + 0.0105867 dGTP + 0.295103 L-Isoleucyl-tRNA(Ile) + 0.0725563 L-Cysteinyl-tRNA(Cys) + 5e-05 Acetyl-CoA + 5.9e-05 di-trans,poly-cis-Undecaprenyldiphosphate + 0.562159 Glycyl-tRNA(Gly) + 0.437777 L-Arginyl-tRNA(Arg) + 0.08905 Phosphatidylethanolamine + 0.010573 dATP + 0.03483 Putrescine + 0.0234682 dCTP + 1e-05 FAD + 0.0612705 CTP + 5.9e-05 S-Adenosyl-L-methionine + 5.9e-05 Pyridoxalphosphate + 0.00317621 Bacteriochlorophylla + 5.9e-05 Thiamindiphosphate + 0.831653 L-Alanyl-tRNA + 0.000995 AMP + 0.144503 L-Asparaginyl-tRNA(Asn) + 0.029528 UTP + 5.9e-05 CoA + 0.00697 Spermidine + 0.278031 L-Seryl-tRNA(Ser) + 0.160965 L-Methionyl-tRNA + 0.002783 Cardiolipin + 0.00834 LPS + 0.459726 L-Valyl-tRNA(Val) + 0.044525 Phosphatidylcholine + 0.027828 Sulfoquinovosyldiacylglycerol + 5.9e-05 Biotinyl-5'-AMP + 5.9e-05 Riboflavin + 0.207304 L-Phenylalanyl-tRNA(Phe) + 0.0640202 L-Tryptophanyl-tRNA(Trp) + 0.00299 D-Glucose1-phosphate + 0.407291 Glutaminyl-tRNA + 5.9e-05 Glutathione + 0.329247 L-Prolyl-tRNA(Pro) + 0.00142908 Spheroidene + 5.9e-05 HemeO + 53.6466 ATP + 0.00214 NAD + 5e-05 NADH + 0.000398 NADPH + 0.169501 L-Lysyl-tRNA + 0.000129 NADP + 0.55972 L-Leucyl-tRNA + 3e-06 Succinyl-CoA + 0.063116 GTP + 0.100182 Phosphatidylglycerol + 0.122553 L-Tyrosyl-tRNA(Tyr) + 0.162794 L-Glutamyl-tRNA(Glu) + 0.339612 L-Aspartyl-tRNA(Asp) -> 0.459726 tRNA(Val) + 0.0640202 tRNA(Trp) + 0.318272 tRNA(Thr) + 0.278031 tRNA(Ser) + 0.329247 tRNA(Pro) + 0.207304 tRNA(Phe) + 0.407291 tRNA(Gln) + 0.160965 tRNA(Met) + 0.144503 tRNA(Asn) + 0.169501 tRNA(Lys) + 0.55972 tRNA(Leu) + 0.295103 tRNA(Ile) + 53.6157 H + 0.138406 tRNA(His) + 0.0725563 tRNA(Cys) + 0.339612 tRNA(Asp) + 0.562159 tRNA(Gly) + 0.162794 tRNA(Glu) + 53.6157 H2O + 53.6157 Orthophosphate + 0.437777 tRNA(Arg) + 0.831653 tRNA(Ala) + 53.6157 ADP + 0.28447 Diphosphate + 0.122553 tRNA(Tyr)  (cytosol)

2. Biomass (Aero) (RXN1391)
   0.0414882 dTTP + 0.0274 [GlcNAc-(1->4)-Mur2Ac(oyl-L-Ala-g-D-Glu-A2pm-D-Ala-D-Ala)]n- + 0.136063 L-Histidyl-tRNA(His) + 0.312886 L-Threonyl-tRNA(Thr) + 0.049752 5-Methyltetrahydrofolate + 0.0185643 dGTP + 0.290109 L-Isoleucyl-tRNA(Ile) + 0.0713284 L-Cysteinyl-tRNA(Cys) + 5e-05 Acetyl-CoA + 5.9e-05 di-trans,poly-cis-Undecaprenyldiphosphate + 0.552645 Glycyl-tRNA(Gly) + 0.430368 L-Arginyl-tRNA(Arg) + 0.077027 Phosphatidylethanolamine + 0.0185403 dATP + 0.03483 Putrescine + 0.0411528 dCTP + 1e-05 FAD + 0.0907388 CTP + 5.9e-05 S-Adenosyl-L-methionine + 5.9e-05 Pyridoxalphosphate + 5.9e-05 Thiamindiphosphate + 0.817579 L-Alanyl-tRNA + 0.000995 AMP + 0.142057 L-Asparaginyl-tRNA(Asn) + 0.0437295 UTP + 5.9e-05 CoA + 0.273326 L-Seryl-tRNA(Ser) + 0.00697 Spermidine + 0.158241 L-Methionyl-tRNA + 0.002407 Cardiolipin + 5.9e-05 Ubiquinone + 0.00834 LPS + 0.451946 L-Valyl-tRNA(Val) + 0.038513 Phosphatidylcholine + 0.024071 Sulfoquinovosyldiacylglycerol + 5.9e-05 Biotinyl-5'-AMP + 5.9e-05 Riboflavin + 0.203795 L-Phenylalanyl-tRNA(Phe) + 0.0629368 L-Tryptophanyl-tRNA(Trp) + 0.00299 D-Glucose1-phosphate + 0.400398 Glutaminyl-tRNA + 5.9e-05 Glutathione + 0.323675 L-Prolyl-tRNA(Pro) + 6.76934e-05 Spheroidenone + 5.9e-05 HemeO + 48.8796 ATP + 0.00214 NAD + 5e-05 NADH + 0.000398 NADPH + 0.166633 L-Lysyl-tRNA + 0.000129 NADP + 0.550248 L-Leucyl-tRNA + 3e-06 Succinyl-CoA + 0.0934719 GTP + 0.086655 Phosphatidylglycerol + 0.120479 L-Tyrosyl-tRNA(Tyr) + 0.160039 L-Glutamyl-tRNA(Glu) + 0.333865 L-Aspartyl-tRNA(Asp) -> 0.451946 tRNA(Val) + 0.0629368 tRNA(Trp) + 0.312886 tRNA(Thr) + 0.273326 tRNA(Ser) + 0.323675 tRNA(Pro) + 0.203795 tRNA(Phe) + 0.400398 tRNA(Gln) + 0.158241 tRNA(Met) + 0.142057 tRNA(Asn) + 0.166633 tRNA(Lys) + 0.550248 tRNA(Leu) + 0.290109 tRNA(Ile) + 48.8341 H + 0.136063 tRNA(His) + 0.0713284 tRNA(Cys) + 0.333865 tRNA(Asp) + 0.552645 tRNA(Gly) + 0.160039 tRNA(Glu) + 48.8341 H2O + 48.8341 Orthophosphate + 0.430368 tRNA(Arg) + 0.817579 tRNA(Ala) + 48.8341 ADP + 0.28447 Diphosphate + 0.120479 tRNA(Tyr)  (cytosol)